protoporphyrinogen IX dehydrogenase (quinone)
Rhea reaction RHEA:63936

Enzyme classification: EC 1.3.5.3, protoporphyrinogen IX dehydrogenase (quinone)
Equation: protoporphyrinogen IX + 3 a ubiquinone = protoporphyrin IX + 3 a ubiquinol
Left side:
- protoporphyrinogen IX [protoporphyrinogen(2−)]: CHEBI:57307; formula C34H38N4O4, charge -2; SMILES C=Cc1c2[nH]c(c1C)Cc1[nH]c(c(CCC(=O)[O-])c1C)Cc1[nH]c(c(C)c1CCC(=O)[O-])Cc1[nH]c(c(C)c1C=C)C2
- 3 x a ubiquinone: POLYMER:9565; formula C9H10O4(C5H8)n, charge (0)(0)n; polymer of CHEBI:16389
Right side:
- protoporphyrin IX [protoporphyrin(2−)]: CHEBI:57306; formula C34H32N4O4, charge -2; SMILES C=CC1=C(C)c2cc3[nH]c(cc4nc(cc5[nH]c(cc1n2)c(C)c5CCC(=O)[O-])C(CCC(=O)[O-])=C4C)c(C)c3C=C
- 3 x a ubiquinol: POLYMER:9566; formula C9H12O4(C5H8)n, charge (0)(0)n; polymer of CHEBI:17976
Status: approved, chemically balanced.
Gene Ontology function: GO:0070819 protoporphyrinogen oxidase activity, quinone as acceptor
Cross-references: MetaCyc RXN-21483
Specific form of: protoporphyrinogen IX + 3 a quinone = protoporphyrin IX + 3 a quinol (RHEA:65032)

Enzymes curated in Swiss-Prot (5 proteins, 5 organisms):
- Escherichia coli (strain K12): hemG, Protoporphyrinogen IX dehydrogenase [quinone] (P0ACB4; experimental; PMID:20484676)
- Leishmania major: hemG, Protoporphyrinogen IX dehydrogenase [quinone] (Q4QIU7; experimental; PMID:24962471)
- Escherichia coli O157:H7: hemG, Protoporphyrinogen IX dehydrogenase [quinone] (P0ACB6; by sequence model)
- Escherichia coli O6:H1 (strain CFT073 / ATCC 700928 / UPEC): hemG, Protoporphyrinogen IX dehydrogenase [quinone] (P0ACB5; by sequence model)
- Salmonella typhimurium (strain LT2 / SGSC1412 / ATCC 700720): hemG, Protoporphyrinogen IX dehydrogenase [quinone] (Q9L6L1; by sequence model)

Literature: PMID:20484676
